Reaction: 1,2-Diacyl-sn-glycerol (1-(11Z)-octadecenoyl,2-(9Z)-octadecenoyl, 18:1(11Z)/18:1(9Z)) (MNXM145566) + 1-hexadecanoyl,2-(9Z)-octadecenoyl-sn-glycerol 3-phosphate (MNXM145699) = Triacylglycerol (18:1(11Z)/18:1(9Z)/18:1(9Z)) (MNXM728169) + 1-hexadecanoyl-sn-glycero-3-phosphate (MNXM732965)
Not balanced or not checked.
Compounds:
- 1,2-Diacyl-sn-glycerol (1-(11Z)-octadecenoyl,2-(9Z)-octadecenoyl, 18:1(11Z)/18:1(9Z)) (MNXM145566; biggM:12dgr18111Z1819Z)
- 1-hexadecanoyl,2-(9Z)-octadecenoyl-sn-glycerol 3-phosphate (MNXM145699; biggM:pa1601819Z)
- Triacylglycerol (18:1(11Z)/18:1(9Z)/18:1(9Z)) (MNXM728169; biggM:tag18111Z1819Z1819Z)
- 1-hexadecanoyl-sn-glycero-3-phosphate (MNXM732965; chebi:57518), C19H37O7P, charge -2, SMILES CCCCCCCCCCCCCCCC(=O)OC[C@@H](O)COP(=O)([O-])[O-]

The same reaction in each source database:
- BiGG: 1-hexadecanoyl-sn-glycerol 3-phosphate + Triacylglycerol (18:1(11Z)/18:1(9Z)/18:1(9Z)) = 1,2-Diacyl-sn-glycerol (1-(11Z)-octadecenoyl,2-(9Z)-octadecenoyl, 18:1(11Z)/18:1(9Z)) + 1-hexadecanoyl,2-(9Z)-octadecenoyl-sn-glycerol 3-phosphate

Names: Phospholipid: diacylglycerol acyltransferase (18:1(9Z))

Source identifiers: BiGG PLDAGAT18111Z1819Z1819Z1
MetaNetX MNXR102942
